Ptges2, prostaglandin E synthase 2 (Rattus norvegicus)

Lipid-related gene in the LIPID MAPS Proteome Database (LMP013344). Gene ID 311865. UniProt D4AE56.

Alternate names: prostaglandin E synthase 2;
Map Location: 3p11
Similarity: Belongs to the GST superfamily
KEGG pathways: Arachidonic acid metabolism; Metabolic pathways
GO function: DNA binding (IEA); electron carrier activity (IEA); protein disulfide oxidoreductase activity (IEA)
GO process: cell redox homeostasis (IEA); positive regulation of transcription, DNA-templated (IEA); secretion (IEA)
GO component: cytosol (IEA); mitochondrion (IEA); nucleus (IEA)
Domains: Glutaredoxin; Glutathione S-transferase, C-terminal; Glutathione S-transferase, C-terminal-like; Glutathione S-transferase, N-terminal; Thioredoxin-like fold